Physostigmine
Mus musculus, Comparative Toxicogenomics Database, MeSH D010830

Physostigmine results in decreased activity of protein:
- Ache (PMID 28500787)

Physostigmine results in decreased phosphorylation of protein:
- Stat3 (PMID 28500787)

Interactions in context:
- [Corticosterone co-treated with Physostigmine] results in decreased activity of ACHE protein (PMID 28500787)
- Physostigmine inhibits the reaction [Streptozocin results in increased activity of ACHE protein] (PMID 28499986)
- Physostigmine inhibits the reaction [Corticosterone results in decreased expression of CCL2 mRNA] (PMID 28500787)
- Physostigmine inhibits the reaction [Streptozocin results in decreased expression of GFAP protein] (PMID 28499986)
- Physostigmine affects the reaction [Corticosterone affects the expression of IL1B mRNA] (PMID 28500787)
- [Corticosterone co-treated with Physostigmine] results in decreased expression of IL6 mRNA (PMID 28500787)
- [Corticosterone co-treated with Physostigmine] results in decreased expression of LIF mRNA (PMID 28500787)
- Physostigmine inhibits the reaction [Streptozocin results in decreased expression of MAP2 protein] (PMID 28499986)
- Physostigmine inhibits the reaction [Streptozocin results in decreased phosphorylation of NTRK2 protein] (PMID 28499986)
- [Corticosterone co-treated with Physostigmine] results in increased expression of OSM mRNA (PMID 28500787, 29846716)
- Physostigmine inhibits the reaction [Streptozocin results in decreased expression of SOD2 protein] (PMID 28499986)
- Physostigmine inhibits the reaction [Streptozocin results in decreased expression of SYP protein] (PMID 28499986)
- [Corticosterone co-treated with Physostigmine] results in increased expression of TNF mRNA (PMID 28500787, 29846716)

Effects on cell and tissue processes:
- Physostigmine results in decreased acetylcholine catabolic process, in Corpus Striatum (PMID 29846716)
- Physostigmine results in decreased acetylcholine catabolic process, in Hippocampus (PMID 29846716)
- Physostigmine results in decreased acetylcholine catabolic process, in Cerebral Cortex (PMID 29846716)
- [Physostigmine results in decreased acetylcholine catabolic process] which results in increased abundance of Acetylcholine, in Corpus Striatum (PMID 29846716)
- [Physostigmine results in decreased acetylcholine catabolic process] which results in increased abundance of Acetylcholine, in Hippocampus (PMID 29846716)
- [Physostigmine results in decreased acetylcholine catabolic process] which results in increased abundance of Acetylcholine, in Cerebral Cortex (PMID 29846716)
- [[COLQ gene mutant form results in decreased establishment of protein localization to postsynaptic membrane] which affects the localization of ACHE protein] which results in decreased susceptibility to Physostigmine, in Neuromuscular Junction (PMID 31175885)
- Eucalyptol inhibits the reaction [Physostigmine results in increased negative regulation of respiratory gaseous exchange], in Respiratory System (PMID 31175885)
- Physostigmine results in increased negative regulation of respiratory gaseous exchange, in Respiratory System (PMID 31175885)
- [Corticosterone co-treated with Physostigmine] results in increased positive regulation of inflammatory response, in Corpus Striatum (PMID 29846716)
